Pathway: L-arginine biosynthesis
Organism: Pseudomonas syringae pv. tomato (strain ATCC BAA-871 / DC3000)

Class: Amino-acid biosynthesis

Sub-pathway: L-ornithine and N-acetyl-L-glutamate from L-glutamate and N(2)-acetyl-L-ornithine (cyclic)
Step 1 of 1: Arginine biosynthesis bifunctional protein ArgJ, gene argJ (PSPTO_4399), UniProt Q87WZ4, EC 2.3.1.35, 2.3.1.1
  N(2)-acetyl-L-ornithine + L-glutamate = N-acetyl-L-glutamate + L-ornithine [RHEA:15349]
  L-glutamate + acetyl-CoA = N-acetyl-L-glutamate + CoA + H(+) [RHEA:24292]
  Location: Cytoplasm
  Function: Catalyzes two activities which are involved in the cyclic version of arginine biosynthesis: the synthesis of N-acetylglutamate from glutamate and acetyl-CoA as the acetyl donor, and of ornithine by transacetylation between N(2)-acetylornithine and glutamate.
  Evidence for the pathway: by sequence model

Sub-pathway: N(2)-acetyl-L-ornithine from L-glutamate
Step 1 of 4: Amino-acid acetyltransferase, gene argA (PSPTO_0324), UniProt Q88AR2, EC 2.3.1.1
  L-glutamate + acetyl-CoA = N-acetyl-L-glutamate + CoA + H(+) [RHEA:24292]
  Location: Cytoplasm
  Evidence for the pathway: by sequence model
Step 1 of 4: Arginine biosynthesis bifunctional protein ArgJ, gene argJ (PSPTO_4399), UniProt Q87WZ4, EC 2.3.1.35, 2.3.1.1
  N(2)-acetyl-L-ornithine + L-glutamate = N-acetyl-L-glutamate + L-ornithine [RHEA:15349]
  L-glutamate + acetyl-CoA = N-acetyl-L-glutamate + CoA + H(+) [RHEA:24292]
  Location: Cytoplasm
  Evidence for the pathway: by sequence model
Step 2 of 4: Acetylglutamate kinase, gene argB (PSPTO_0082), UniProt Q88BD5, EC 2.7.2.8
  N-acetyl-L-glutamate + ATP = N-acetyl-L-glutamyl 5-phosphate + ADP [RHEA:14629]
  Location: Cytoplasm
  Function: Catalyzes the ATP-dependent phosphorylation of N-acetyl-L-glutamate.
  Evidence for the pathway: by sequence model
Step 3 of 4: N-acetyl-gamma-glutamyl-phosphate reductase, gene argC (PSPTO_0604), UniProt Q889Z3, EC 1.2.1.38
  N-acetyl-L-glutamate 5-semialdehyde + phosphate + NADP(+) = N-acetyl-L-glutamyl 5-phosphate + NADPH + H(+) [RHEA:21588]
  Location: Cytoplasm
  Evidence for the pathway: by sequence model
Step 4 of 4: Acetylornithine aminotransferase 1, gene argD1 (PSPTO_1832), UniProt Q885K0, EC 2.6.1.11
  N(2)-acetyl-L-ornithine + 2-oxoglutarate = N-acetyl-L-glutamate 5-semialdehyde + L-glutamate [RHEA:18049]
  Cofactors: pyridoxal 5'-phosphate
  Location: Cytoplasm
  Evidence for the pathway: by sequence model
Step 4 of 4: Acetylornithine aminotransferase 2, gene argD2 (PSPTO_2618), UniProt Q882K8, EC 2.6.1.11
  N(2)-acetyl-L-ornithine + 2-oxoglutarate = N-acetyl-L-glutamate 5-semialdehyde + L-glutamate [RHEA:18049]
  Cofactors: pyridoxal 5'-phosphate
  Location: Cytoplasm
  Evidence for the pathway: by sequence model

Sub-pathway: carbamoyl phosphate from bicarbonate
Step 1 of 1: Carbamoyl phosphate synthase small chain, gene carA (PSPTO_4502), UniProt Q87WP3, EC 6.3.5.5
  hydrogencarbonate + L-glutamine + 2 ATP + H2O = carbamoyl phosphate + L-glutamate + 2 ADP + phosphate + 2 H(+) [RHEA:18633]
  L-glutamine + H2O = L-glutamate + NH4(+) [RHEA:15889]
  Evidence for the pathway: by sequence model
Step 1 of 1: Carbamoyl phosphate synthase large chain, gene carB (PSPTO_4501), UniProt Q87WP4, EC 6.3.4.16, 6.3.5.5
  hydrogencarbonate + L-glutamine + 2 ATP + H2O = carbamoyl phosphate + L-glutamate + 2 ADP + phosphate + 2 H(+) [RHEA:18633]
  hydrogencarbonate + NH4(+) + 2 ATP = carbamoyl phosphate + 2 ADP + phosphate + 2 H(+) [RHEA:18029]
  Cofactors: Mg(2+), Mn(2+)
  Evidence for the pathway: by sequence model

Sub-pathway: L-arginine from L-ornithine and carbamoyl phosphate
Step 1 of 3: Ornithine carbamoyltransferase, gene argF (PSPTO_4164), UniProt Q87XL4, EC 2.1.3.3
  carbamoyl phosphate + L-ornithine = L-citrulline + phosphate + H(+) [RHEA:19513]
  Location: Cytoplasm
  Function: Reversibly catalyzes the transfer of the carbamoyl group from carbamoyl phosphate (CP) to the N(epsilon) atom of ornithine (ORN) to produce L-citrulline.
  Evidence for the pathway: by sequence model
Step 2 of 3: Argininosuccinate synthase, gene argG (PSPTO_4155), UniProt Q87XM3, EC 6.3.4.5
  L-citrulline + L-aspartate + ATP = 2-(N(omega)-L-arginino)succinate + AMP + diphosphate + H(+) [RHEA:10932]
  Location: Cytoplasm
  Evidence for the pathway: by sequence model
Step 3 of 3: Argininosuccinate lyase, gene argH (PSPTO_0125), UniProt Q88B94, EC 4.3.2.1
  2-(N(omega)-L-arginino)succinate = fumarate + L-arginine [RHEA:24020]
  Location: Cytoplasm
  Evidence for the pathway: by sequence model
